Reducing fatty acid oxidation improves cancer-free survival in a mouse model of Li-Fraumeni syndrome
Reducing fatty acid oxidation improves cancer-free survival in a mouse model of Li-Fraumeni syndrome. Ping-yuan Wang, et al. Cancer Prev Res (Phila). ;14(1):31-40. PMC7981282, F6

Potential mechanism by which inhibiting fatty acid oxidation exerts tumor suppressive effects. Decreasing FAO metabolism counteracts the inhibition of AMPK by mutant p53, thereby down-regulating the mTOR-RPS6 pathway that is important for cancer development.
